EC 1.13.11.1: catechol 1,2-dioxygenase (BRENDA) (part 5 of 7)

Localisation:
- intracellular; Pseudomonas aeruginosa [Wang 2006]

Source tissue:
- 2-chloro-4-methylphenoxyacetate is no growth substrate for Alcaligenes eutrophus JMP 134 andJMP 134-1; Cupriavidus necator [Pieper 1993]
- Mycobacterium fortuitum cells cultivated in LB show higher growth and the C12O activity is 2fold higher to that in the mineral medium; Mycolicibacterium fortuitum [Silva 2013]
- when cells of strain N6 grow on protocatechuate or 4-hydroxybenzoic acid mainly protocatechuate 3,4-dioxygenases induced. The activity of catechol 1,2-dioxygenase is rather small. The cells grown on benzoic acid, catechol or phenol show high activity of only catechol 1,2-dioxygenase; Pseudomonas putida [Guzik 2011]
- cell culture (strain P8, ATCC 49451); Pseudomonas putida [Cao 2008]
- culture condition (monocyclic hydrocarbons, phenol, catechol, benzoic acid and vanillic acid); Stenotrophomonas maltophilia [Guzik 2009]
- culture condition:5-chlorosalicylate-grown cell; Pseudomonas reinekei [Camara 2007]
- culture condition:benzoate-grown cell; Rhodococcus opacus [Matera 2010]
- culture condition:L-tryptophan-grown cell (cells grown in a medium containing L-tryptophan as the sole carbon, nitrogen, and energy source); Priestia megaterium [Bouknight 1975]
- culture condition:phenol-grown cell (activity is induced by phenol. Cells contain a high level of activity and are capable of degrading rapidly and without delay 4-chlorophenol and 2,6-dichlorophenol, and to a lesser extent pentachlorophenol); Candida tropicalis [Ahuatzi-Chacon 2004]
- culture condition:salicylate-grown cell; Pseudomonas reinekei [Camara 2007]

Variants:
- catechol 1,2-dioxygenase from Acinetobacter ADP1 is used as a template; Acinetobacter radioresistens [Caglio 2009]
- construction of an inactive catR mutant strain 1290R, which is no longer able to grow on indole-3-acetic acid and shows completely abolished inhibitory effect of exogenous indole-3-acetic acid on the elongation of radish roots, phylogeny and phenotype, overview; Pseudomonas putida [Leveau 2005]
- immobilization of the enzyme from extract on sodium alginate. The catechol 1,2-dioxygenase of Mycobacterium fortuitum in the immobilized extract has greater stability to the variations of pH, temperature and reaction time, and show higher activity in presence of ions, comparing to the cell free extract, overview; Mycolicibacterium fortuitum [Silva 2013]
- immobilized enzyme on nanosponges; Acinetobacter radioresistens [Di Nardo 2009]
- used as a template for catechol 1,2-dioxygenase from Acinetobacter radioresistens strain S13; Acinetobacter baylyi ADP1 [Caglio 2009]
- A72D (enhanced substrate specificity towards chlorinated substrates); Acinetobacter radioresistens [Caglio 2009]
- A72D (site-directed mutagenesis, the mutant shows a low level of iron incorporation compared to the wild-type enzyme and altered thermal stability values, pH and temperature dependence); Acinetobacter radioresistens [Caglio 2013]
- A72G (enhanced substrate specificity towards chlorinated substrates); Acinetobacter radioresistens [Caglio 2009]
- A72G (site-directed mutagenesis, the mutant shows altered thermal stability values, pH and temperature dependence); Acinetobacter radioresistens [Caglio 2013]
- A72G (the mutant shows decreased activity with catechol and no activity with 3-methylcatechol compared to the wild type enzyme); Acinetobacter radioresistens [Micalella 2011]
- A72K (completely inactive); Acinetobacter radioresistens [Caglio 2009]
- A72N (enhanced substrate specificity towards chlorinated substrates); Acinetobacter radioresistens [Caglio 2009]
- A72N (site-directed mutagenesis, the mutant shows a disturbed iron binding and altered thermal stability values, pH and temperature dependence); Acinetobacter radioresistens [Caglio 2013]
- A72P (site-directed mutagenesis, the mutant shows altered thermal stability values, pH and temperature dependence); Acinetobacter radioresistens [Caglio 2013]
- A72S (enhanced substrate specificity towards chlorinated substrates); Acinetobacter radioresistens [Caglio 2009]
- A72S (site-directed mutagenesis, the mutant shows altered thermal stability values, pH and temperature dependence); Acinetobacter radioresistens [Caglio 2013]
- L69A (site-directed mutagenesis, the mutant shows altered thermal stability values, pH and temperature dependence); Acinetobacter radioresistens [Caglio 2013]
- L69A (specificity preference towards 4-chlorocatechol); Acinetobacter radioresistens [Caglio 2009]
- L69A (the mutant shows decreased activity with catechol and increased activity for 4-chlorocatechol compared to the wild type enzyme); Acinetobacter radioresistens [Micalella 2011]
- L69G/A72G (heavily destabilised); Acinetobacter radioresistens [Caglio 2009]
- L69G/A72G (site-directed mutagenesis, the mutant shows altered thermal stability values, pH and temperature dependence); Acinetobacter radioresistens [Caglio 2013]
- R215W (site-directed mutagenesis); Escherichia coli [Brivio 2009]

Subunits:
- three-dimensional structure deduction, molecular modeling, overview; Stenotrophomonas maltophilia [Guzik 2013a]
- three-dimensional structure prediction, overview; Pseudomonas putida [Guzik 2011]
- x * 31700, calculated from amino acid sequence; Rhodococcus ruber [Wang 2017]
- x * 32000, SDS-PAGE; Rhodococcus opacus [Subbotina 2016]
- x * 33000, SDS-PAGE, x * 34233, sequence calculation; Pseudomonas reinekei [Camara 2007]
- x * 34209, sequence calculation; Pseudomonas reinekei [Camara 2007]
- x * 34351; Acinetobacter calcoaceticus [Ngai 1990]
- x * 34500, aabout, sequence calculation; Stenotrophomonas maltophilia [Guzik 2013a]
- x * 36000, SDS-PAGE; Acinetobacter sp. Y64 [Lin 2015]
- dimer; Pseudomonas fluorescens [Saxena 2005]
- dimer (1 * 30000 (alpha) + 1 * 32000 (beta), SDS-PAGE); Pseudomonas putida [Nakai 1979]
- dimer (1 * 40000, SDS-PAGE); Acinetobacter calcoaceticus [Patel 1976]
- dimer (2 * 32000, SDS-PAGE); Pseudomonas putida, Candida albicans [Nakai 1988, Tsai 2007]
- dimer (2 * 33000, SDS-PAGE); Candida maltosa [Gomi 1988]
- dimer (2 * 35000, SDS-PAGE); Rhizobium leguminosarum, Rhodococcus rhodochrous [Chen 1990, Cha 2006]
- dimer (2 * 36000, SDS-PAGE); Cupriavidus necator [Sauret-Ignazi 1996]
- dimer (2 * 39000, SDS-PAGE); Corynebacterium glutamicum [Shen 2004]
- dimer (2 * 59000, SDS-PAGE); Rhizobium leguminosarum [Chen 1985]
- dimer (in 0.7 M NaCl quaternary structure changes to a dimeric arrangement and causes a 51% decrease in specific activity on catechol substrate); Stutzerimonas stutzeri [Rodriguez-Salazar 2020]
- heterodimer (1 * 30000 (alpha) + 1 * 32000 (beta), isoenzyme 2, SDS-PAGE); Pseudomonas putida [Nakai 1980]
- homodimer (2 * 30000, isoenzyme 3, SDS-PAGE); Pseudomonas putida [Nakai 1980]
- homodimer (2 * 32000, SDS-PAGE); Candida tropicalis [Long 2016]
- homodimer (2 * 32000, isoenzyme 1, SDS-PAGE); Pseudomonas putida [Nakai 1980]
- homodimer (2 * 37000, SDS-PAGE); Rhodococcus rhodochrous, Rhodococcus rhodnii [Solyanikova 1999]
- homodimer (2 * 37700, isoenzyme B, SDS-PAGE); Acinetobacter radioresistens [Briganti 2000]
- homodimer (2 * 38600, isoenzyme A, SDS-PAGE); Acinetobacter radioresistens [Briganti 2000]
- homodimer (2 * 38700-39000, at low ionic strength, upon increasing the ionic strength the enzyme monomerizes, SDS-PAGE); Acinetobacter radioresistens [Briganti 1997]
- homodimer (2 * 66000, SDS-PAGE); Acinetobacter sp. [Pandeeti 2011]
- homotrimer (3 * 38600); Paracoccus sp. MKU1-A [Aravind 2021]
- monomer (1 * 22000, SDS-PAGE); Pseudomonas aeruginosa [Wang 2006]
- monomer (1 * 30000, SDS-PAGE); Ralstonia sp. [Wang 2001]
- monomer (1 * 32000, enzyme from aniline-grown cells and from L-malate-grown cells, SDS-PAGE); Rhodococcus sp. [Matsumura 2004]
- monomer (1 * 33000, SDS-PAGE); Rhodococcus opacus [Matera 2010]
- tetramer (4 * 31558, electrospray mass spectrometry); Rhodococcus rhodochrous [Strachan 1998]
- tetramer (4 * 33000, SDS-PAGE); Arthrobacter sp. [Murakami 1998]
- tetramer (4 * 36000, SDS-PAGE); Rhodococcus erythropolis [Aoki 1984a]
- tetramer (CD I: 4 * 38000, SDS-PAGE); Frateuria sp. [Aoki 1984b]
- tetramer (CD II: 4 * 36000, SDS-PAGE); Frateuria sp. [Aoki 1984b]
- trimer (3 * 35000, SDS-PAGE); Cutaneotrichosporon cutaneum, Stutzerimonas stutzeri [Itoh 1981, Rodriguez-Salazar 2020]
- trimer (3 * 38600, isoenzyme A, low ionic strength, SDS-PAGE); Acinetobacter radioresistens [Briganti 2000]

Molecular weight:
- 105000 Da (gel filtration); Cutaneotrichosporon cutaneum [Itoh 1981]
- 107000 Da (gel filtation); Stutzerimonas stutzeri [Rodriguez-Salazar 2020]
- 107000 Da (gel filtration); Rhizobium leguminosarum [Chen 1985]
- 112400 Da (isoenzyme A, gel filtration, low ionic strength); Acinetobacter radioresistens [Briganti 2000]
- 120000 Da (gel filtration); Rhodococcus rhodochrous [Strachan 1998]
- 140000 Da (buffer omitting NaCl, gel filtration); Frateuria sp. [Aoki 1984b]
- 150000 Da (buffer omitting NaCl, gel filtration); Rhodococcus erythropolis [Aoki 1984a]
- 22000 Da (gel filtration); Pseudomonas aeruginosa [Wang 2006]
- 30000 Da (1 * 30000 (alpha) + 1 * 32000 (beta), SDS-PAGE); Pseudomonas putida [Nakai 1979]
- 30000 Da (1 * 30000 (alpha) + 1 * 32000 (beta), isoenzyme 2, SDS-PAGE); Pseudomonas putida [Nakai 1980]
- 30000 Da (1 * 30000, SDS-PAGE); Ralstonia sp. [Wang 2001]
- 30000 Da (2 * 30000, isoenzyme 3, SDS-PAGE); Pseudomonas putida [Nakai 1980]
- 31000 Da (gel filtration); Ralstonia sp. [Wang 2001]
- 31558 Da (4 * 31558, electrospray mass spectrometry); Rhodococcus rhodochrous [Strachan 1998]
- 32000 Da (1 * 30000 (alpha) + 1 * 32000 (beta), SDS-PAGE); Pseudomonas putida [Nakai 1979]
- 32000 Da (1 * 30000 (alpha) + 1 * 32000 (beta), isoenzyme 2, SDS-PAGE); Pseudomonas putida [Nakai 1980]
- 32000 Da (1 * 32000, enzyme from aniline-grown cells and from L-malate-grown cells, SDS-PAGE); Rhodococcus sp. [Matsumura 2004]
- 32000 Da (2 * 32000, SDS-PAGE); Pseudomonas putida, Candida albicans [Nakai 1988, Tsai 2007]
- 32000 Da (2 * 32000, isoenzyme 1, SDS-PAGE); Pseudomonas putida [Nakai 1980]
- 33000 Da (2 * 33000, SDS-PAGE); Candida maltosa [Gomi 1988]
- 33000 Da (4 * 33000, SDS-PAGE); Arthrobacter sp. [Murakami 1998]
- 33000 Da (SDS-PAGE); Rhodococcus opacus, Burkholderia cepacia [Matera 2010, Ngoc Thi 2020]
- 33000 Da (enzyme from aniline-grown cells and from L-malate-grown cells, gel filtration); Rhodococcus sp. [Matsumura 2004]
- 33000 Da (x * 33000, SDS-PAGE, x * 34233, sequence calculation); Pseudomonas reinekei [Camara 2007]
- 34000 Da (calculated from sequence); Cupriavidus campinensis [Han 2020]
- 34209 Da (x * 34209, sequence calculation); Pseudomonas reinekei [Camara 2007]
- 34233 Da (x * 33000, SDS-PAGE, x * 34233, sequence calculation); Pseudomonas reinekei [Camara 2007]
- 34351 Da (x * 34351); Acinetobacter calcoaceticus [Ngai 1990]
- 34500 Da (x * 34500, aabout, sequence calculation); Stenotrophomonas maltophilia [Guzik 2013a]
- 35000 Da (2 * 35000, SDS-PAGE); Rhizobium leguminosarum, Rhodococcus rhodochrous [Chen 1990, Cha 2006]
- 35000 Da (3 * 35000, SDS-PAGE); Cutaneotrichosporon cutaneum [Itoh 1981]
- 35000 Da (SDS-PAGE, value about); Sphingobium xenophagum [Gou 2009]
- 36000 Da (2 * 36000, SDS-PAGE); Cupriavidus necator [Sauret-Ignazi 1996]
- 36000 Da (4 * 36000, SDS-PAGE); Rhodococcus erythropolis [Aoki 1984a]
- 36000 Da (CD II: 4 * 36000, SDS-PAGE); Frateuria sp. [Aoki 1984b]
- 37000 Da (2 * 37000, SDS-PAGE); Rhodococcus rhodochrous, Rhodococcus rhodnii [Solyanikova 1999]
- 37000 Da (both CD I and CD II, buffer containing NaCl, gel filtration); Rhodococcus erythropolis, Frateuria sp. [Aoki 1984a, Aoki 1984b]
- 37700 Da (2 * 37700, isoenzyme B, SDS-PAGE); Acinetobacter radioresistens [Briganti 2000]
- 38000 Da (CD I: 4 * 38000, SDS-PAGE); Frateuria sp. [Aoki 1984b]
- 38600 Da (2 * 38600, isoenzyme A, SDS-PAGE); Acinetobacter radioresistens [Briganti 2000]
- 38600 Da (3 * 38600, isoenzyme A, low ionic strength, SDS-PAGE); Acinetobacter radioresistens [Briganti 2000]
- 39000 Da (2 * 39000, SDS-PAGE); Corynebacterium glutamicum [Shen 2004]
- 40000 Da (1 * 40000, SDS-PAGE); Acinetobacter calcoaceticus [Patel 1976]
- 59000 Da (2 * 59000, SDS-PAGE); Rhizobium leguminosarum [Chen 1985]
- 59000 Da (isoenzyme 3, gel filtration); Pseudomonas putida [Nakai 1980]
- 59000 Da (isozyme 3, gel filtration); Pseudomonas putida [Sanakis 2003]
- 60000-63000 Da (gel filtration, sedimentation equilibrium analysis); Pseudomonas putida [Nakai 1979]
- 63500 Da (gel filtration); Corynebacterium glutamicum [Shen 2004]
- 64000 Da (gel filtration); Candida albicans [Tsai 2007]
- 64000 Da (isoenzyme 2, gel filtration); Pseudomonas putida [Nakai 1980]
- 64000 Da (isozyme 2, gel filtration); Pseudomonas putida [Sanakis 2003]
- 64000-66000 Da (gel filtration, sedimentation equilibrium analysis); Pseudomonas putida [Nakai 1988]
- 65000 Da (adsorbance chromatography); Candida maltosa [Gomi 1988]
- 66000 Da (2 * 66000, SDS-PAGE); Acinetobacter sp. [Pandeeti 2011]
- 66900 Da (isoenzyme 1, gel filtration); Pseudomonas putida [Nakai 1980]
- 66900 Da (isozyme 1, gel filtration); Pseudomonas putida [Sanakis 2003]
- 67000 Da (pyrocatechase I, density-gradient centrifugation); Pseudomonas sp. [Dorn 1978]
- 68000 Da (CD-I, CD-II, CD-III-2, gel filtration); Arthrobacter sp. [Murakami 1998]
- 69000-70000 Da (gel filtration); Rhodococcus rhodochrous, Rhodococcus rhodnii [Solyanikova 1999]
- 70000 Da (gel filtration, slab gel electrophoresis); Rhizobium leguminosarum [Chen 1990]
- 71000 Da (gel filtration); Rhodococcus rhodochrous [Cha 2006]
- 72000 Da (CD-III-1, gel filtration); Arthrobacter sp. [Murakami 1998]
- 76000 Da (gel filtration); Cupriavidus necator [Sauret-Ignazi 1996]
- 76200 Da (isoenzyme B, gel filtration, high ionic strength); Acinetobacter radioresistens [Briganti 2000]
- 76800 Da (isoenzyme B, gel filtration, low ionic strength); Acinetobacter radioresistens [Briganti 2000]
- 77600 Da (isoenzyme A, gel filtration, high ionic strength); Acinetobacter radioresistens [Briganti 2000]
- 78000 Da; Brevibacterium fuscum [Nakagawa 1963]
- 78000-79000 Da (PAGE, gel filtration); Acinetobacter radioresistens [Briganti 1997]
- 81000-85000 Da (sedimentation equilibrium analysis, gel filtration); Acinetobacter calcoaceticus [Patel 1976]
- 82000 Da (pyrocatechase II, density-gradient centrifugation); Pseudomonas sp. [Dorn 1978]
- 83000 Da; Pseudomonas fluorescens [Hayaishi 1963, Hayaishi 1957]
- 90000 Da (sedimentation equilibrium analysis); Pseudomonas putida [Kojima 1967]
- 96000 Da (SDS-PAGE); Geobacillus sp. [Giedraityte 2009]

pH optimum:
- 6.5; Pseudomonas fluorescens [Saxena 2005]
- 6.6-8.5 (isoenzyme A); Acinetobacter radioresistens [Briganti 2000]
- 6.6-8.5 (isoenzyme B); Acinetobacter radioresistens [Briganti 2000]
- 6.8-9; Brevibacterium fuscum [Nakagawa 1963]
- 7; Pseudomonas aeruginosa, Geobacillus sp., Rhodococcus ruber, Burkholderia cepacia [Wang 2006, Giedraityte 2009, Wang 2017, Ngoc Thi 2020]
- 7 (assay at); Priestia megaterium [Bouknight 1975]
- 7 (assay at, in aqueous medium); Pseudomonas putida [Sanakis 2003]
- 7 (intradiol product is pH independent); Escherichia coli [Brivio 2009]
- 7-10 (phosphate buffer, addition of glutathione); Pseudomonas fluorescens [Hayaishi 1963, Hayaishi 1957]
- 7-8 (phosphate buffer); Pseudomonas fluorescens [Hayaishi 1963, Hayaishi 1957]
- 7-9; Acinetobacter calcoaceticus, Rhizobium leguminosarum [Patel 1976, Chen 1985]
- 7.4; Pseudomonas putida [Guzik 2011]
- 7.4 (assay at); Stenotrophomonas maltophilia [Guzik 2013b]
- 7.4 (in vivo assay at); Cupriavidus necator [Pieper 1993]
- 7.5; Pseudomonas putida, Candida tropicalis [Nakai 1988, Long 2016]
- 7.5 (assay at); Pseudomonas putida [Cao 2008]
- 7.5 (for CD I and CD II respectively); Frateuria sp. [Aoki 1984b]
- 7.5 (for catechol as substrate); Rhodococcus erythropolis [Aoki 1984a]
- 7.5 (immobilized enzyme); Nocardia sp. [Smith 1990]
- 7.5 (isoenzymes 1,2 and 3); Pseudomonas putida [Nakai 1980]
- 7.5-10 (free enzyme); Nocardia sp. [Smith 1990]
- 7.5-8; Rhodococcus opacus [Subbotina 2016]
- 7.5-8.5; Pseudomonas sp. [Dorn 1978]
- 7.5-9.6; Candida tropicalis [Krug 1986]
- 7.7; Acinetobacter sp. Y64 [Lin 2015]
- 8; Ralstonia sp., Candida albicans, Stenotrophomonas maltophilia, Cupriavidus campinensis [Wang 2001, Tsai 2007, Guzik 2013a, Han 2020]
- 8 (enzyme from L-malate grown cells); Rhodococcus sp. [Matsumura 2004]
- 8 (immobilized enzyme); Mycolicibacterium fortuitum [Silva 2013]
- 8 (in 50 mM Bis-Tris-propane buffer and 50 mM Tris-HCl buffer); Rhodococcus rhodochrous [Cha 2006]
- 8 (mutant L69G/A72G); Acinetobacter radioresistens [Caglio 2013]
- 8-8.5 (wild-type enzyme); Acinetobacter radioresistens [Caglio 2013]
- 8-9 (mutants L69A and A72S); Acinetobacter radioresistens [Caglio 2013]
- 8.5; Cupriavidus necator, Stutzerimonas stutzeri [Sauret-Ignazi 1996, Rodriguez-Salazar 2020]
- 8.5 (assay at, in n-hexane); Pseudomonas putida [Sanakis 2003]
- 8.5 (enzyme from aniline-grown cells); Rhodococcus sp. [Matsumura 2004]
- 8.5 (free protein); Acinetobacter radioresistens [Di Nardo 2009]
- 8.5-9 (mutant A72P); Acinetobacter radioresistens [Caglio 2013]
- 8.6 (CD-I, CD-II, CD-III-2); Arthrobacter sp. [Murakami 1998]
- 8.9 (CD-III-1); Arthrobacter sp. [Murakami 1998]
- 9; Corynebacterium glutamicum [Shen 2004]
- 9 (mutant A72G); Acinetobacter radioresistens [Caglio 2013]
- 9-9.5; Rhizobium leguminosarum [Chen 1990]
- 9.5 (immobilized protein); Acinetobacter radioresistens [Di Nardo 2009]

pH range:
- 3-12 (activity range, profile overview); Stenotrophomonas maltophilia [Guzik 2013a]
- 4-8.5 (activity range, immobilized enzyme); Mycolicibacterium fortuitum [Silva 2013]
- 4.5-8 (more than 50% activity between pH 4.5 and 8.0); Rhodococcus ruber [Wang 2017]
- 5-11 (45% of specific activity in pH range from 8-10.5); Geobacillus sp. [Giedraityte 2009]
- 5-9 (activity range, profile overview); Pseudomonas putida [Guzik 2011]
- 5.2-8.6; Escherichia coli [Brivio 2009]
- 6-8.5 (the activity rapidly decreases outside this range); Acinetobacter radioresistens [Briganti 1997]
- 6-9 (the enzyme retains at least 68.45% of its peak activity in the pH range of 6.0-9.0); Cupriavidus campinensis [Han 2020]
- 6-9.5 (pH 6.0: about 60% of maximal activity, pH 9.5: about 60% of maximal activity); Candida albicans [Tsai 2007]
- 6.5-10 (below no enzyme activity, at pH 8.5 40% residual enzyme activity of the immobilized enzyme compared to inactive free form enzyme); Acinetobacter radioresistens [Di Nardo 2009]
- 6.5-10 (for CD I and CD II respectively); Frateuria sp. [Aoki 1984b]
- 6.5-10 (pH 6.5: about 25% of maximal activity, pH 10: about 70% of maximal activity); Pseudomonas aeruginosa [Wang 2006]
- 6.89-7.49 (differs between wild-type and mutant enzymes); Acinetobacter radioresistens [Caglio 2009]
- 7-11.5 (pH 7.0: about 70% of maximal activity, pH 11.5: about 75% of maximal activity); Stutzerimonas stutzeri [Rodriguez-Salazar 2020]
- 7-9 (high activity); Rhodococcus rhodochrous [Cha 2006]
- 7.8-8.8 (increase of enzyme activity at pH 5.8-8.8, 29.3% decrease of enzyme activity at pH 9.4, 50% decrease of enzyme activity at pH 10.7); Sphingobium xenophagum [Gou 2009]

References:
[Hayaishi 1963] Hayaishi, O. Direct oxygenation by O2. Oxygenases (1963), The Enzymes, 2nd Ed (Boyer, P. D. , Lardy, H. , Myrbäck, K. , eds. ), 8, 353-371.
[Hayaishi 1957] Hayaishi, O.; Katagiri, M.; Rothberg, S. Studies on oxygenases: pyrocatechase (1957), J. Biol. Chem., 229, 905-920.
[Patel 1976] Patel, R.N.; Hou, C.T.; Felix, A.; Lillard, M.O. Catechol 1,2-dioxygenase from Acinetobacter calcoaceticus: purification and properties (1976), J. Bacteriol., 127, 536-544.
[Dorn 1978] Dorn, E.; Knackmuss, H.J. Chemical structure and biodegradability of halogenated aromatic compounds. Two catechol 1,2-dioxygenases from a 3-chlorobenzoate-grown pseudomonad (1978), Biochem. J., 174, 73-84.
[Nakai 1979] Nakai, C.; Kagamiyama, H.; Saeki, Y.; Nozaki, M. Nonidentical subunits of pyrocatechase from Pseudomonas arvilla C-1 (1979), Arch. Biochem. Biophys., 195, 12-22.
[Kojima 1967] Kojima, Y.; Fujisawa, H.; Nakazawa, T.; Kanetsuna, F.; Taniuchi H.; Nozaki, M.; Hayaishi, O. Studies on pyrocatechase. I. Purification and spectral properties (1967), J. Biol. Chem., 242, 3270-3278.
[Itoh 1981] Itoh, M. Characteristics of a new catechol 1,2-oxygenase from Trichosporon cutaneum WY 2-2 (1981), Agric. Biol. Chem., 45, 2787-2796.
[Aoki 1984a] Aoki, K.; Konohana, T.; Shinke, R.; Nishira, H. Purification and characterization of catechol 1,2-dioxygenase from aniline-assimilating Rhodococcus erythropolis AN-13 (1984), Agric. Biol. Chem., 48, 2087-2095.
[Aoki 1984b] Aoki, K.; Konohana, T.; Shinke, R.; Nishira, H. Two catechol 1,2-dioxygenases from aniline-assimilating bacterium, Frateuria species ANA-18 (1984), Agric. Biol. Chem., 48, 2097-2104.
[Chen 1985] Chen, Y.P.; Glenn, A.R.; Dilworth, M.J. Aromatic metabolism in Rhizobium trifolii: catechol 1,2-dioxygenase (1985), Arch. Microbiol., 141, 225-228.
[Krug 1986] Krug, M.; Straube, G. Degradation of phenolic compounds by the yeast Candida tropicalis HP 15. II. Some properties of the first two enzymes of the degradation pathway (1986), J. Basic Microbiol., 26, 271-281.
[Gomi 1988] Gomi, K.; Horiguchi, S. Purification and characterization of pyrocatechase from the catechol-assimilating yeast (1988), Agric. Biol. Chem., 52, 585-587.
[Nakai 1988] Nakai, C.; Nakazawa, T.; Nozaki, M. Purification and properties of catechol 1,2-dioxygenase (pyrocatechase) from Pseudomonas putida mt-2 in comparison with that from Pseudomonas arvilla C-1 (1988), Arch. Biochem. Biophys., 267, 701-713.
[Nakai 1980] Nakai, C.; Horiike, K.; Kuramitsu, S.; Kagamiyama, H.; Nozaki, M. Three isoenzymes of catechol 1,2-dioxygenase (pyrocatechase) alphaalpha, alphabeta, and betabeta from Pseudomonas arvilla C-1 (1980), J. Biol. Chem., 265, 660-665.
[Chen 1990] Chen, Y.P.; Lovell, C.R. Purification and properties of catechol 1,2-dioxygenase from Rhizobium leguminosarum biovar viceae USDA 2370 (1990), Appl. Environ. Microbiol., 56, 1971-1973.
[Smith 1990] Smith, M.R.; Ratledge, C.; Crook, S. Properties of cyanogen bromide-activated, agarose-immobilized catechol 1,2-dioxygenase from freeze-dried extracts of Nocardia sp. NCIB 10503 (1990), Enzyme Microb. Technol., 12, 945-949.
[Ngai 1990] Ngai, K.L.; Neidle, E.L.; Ornston, L.N. Catechol and chlorocatechol 1,2-dioxygenases (1990), Methods Enzymol., 188, 122-126.
[Nakagawa 1963] Nakagawa, H.; Inoue, H.; Takeda, Y. Characteristics of catechol oxygenase from Brevibacterium fuscum (1963), J. Biochem., 54, 65-74.
[Sauret-Ignazi 1996] Sauret-Ignazi, G.; Gagnon, J.; Beguin, C.; Barrelle, M.; Markowicz, J.; Pelmont, J.; Toussaint, A. Characterization of a chromosomally encoded catechol 1,2-dioxygenase (E.C. 1.13.11.1) from Alcaligenes eutrophus CH34 (1996), Arch. Microbiol., 166, 42-50.
[Briganti 1997] Briganti, F.; Pessione, E.; Giunta, C.; Scozzafava, A. Purification, biochemical properties and substrate specificity of a catechol 1,2-dioxygenase from a phenol degrading Acinetobacter radioresistens (1997), FEBS Lett., 416, 61-64.
[Strachan 1998] Strachan, P.D.; Freer, A.A.; Fewson, C.A. Purification and characterization of catechol 1,2-dioxygenase from Rhodococcus rhodochrous NCIMB 13259 and cloning and sequencing of its catA gene (1998), Biochem. J., 333, 741-747.
[Murakami 1998] Murakami, S.; Wang, C.L.; Naito, A.; Shinke, R.; Aoki, K. Purification and characterization of four catechol 1,2-dioxygenase isoenzymes from the benzamide-assimilating bacterium Arthrobacter species BA-5-17 (1998), Microbiol. Res., 153, 163-171.
[Solyanikova 1999] Solyanikova, I.P.; Golovlev, E.L.; Lisnyak, O.V.; Golovleva, L.A. Isolation and characterization of catechol 1,2-dioxygenases from Rhodococcus rhodnii strain 135 and Rhodococcus rhodochrous strain 89: comparison with analogous enzymes of the ordinary and modified ortho-cleavage pathways (1999), Biochemistry (Moscow), 64, 824-831.
[Wang 2001] Wang, C.L.; Takenaka, S.; Murakami, S.; Aoki, K. Production of catechol from benzoate by the wild strain Ralstonia species Ba-0323 and characterization of its catechol 1,2-dioxygenase (2001), Biosci. Biotechnol. Biochem., 65, 1957-1964.
[Briganti 2000] Briganti, F.; Pessione, E.; Giunta, C.; Mazzoli, R.; Scozzafava, A. Purification and catalytic properties of two catechol 1,2-dioxygenase isozymes from benzoate-grown cells of Acinetobacter radioresistens (2000), J. Protein Chem., 19, 709-716.
[Pieper 1993] Pieper, D.H.; Stadler-Fritzsche, K.; Engesser, K.H.; Knackmuss, H.J. Metabolism of 2-chloro-4-methylphenoxyacetate by Alcaligenes eutrophus JMP 134 (1993), Arch. Microbiol., 160, 169-178.
[Shen 2004] Shen, X.H.; Liu, Z.P.; Liu, S.J. Functional identification of the gene locus (ncg1231) and characterization of catechol 1,2-dioxygenase in Corynebacterium glutamicum (2004), Biotechnol. Lett., 26, 575-580.
[Matsumura 2004] Matsumura, E.; Ooi, S.; Murakami, S.; Takenaka, S.; Aoki, K. Constitutive synthesis, purification, and characterization of catechol 1,2-dioxygenase from the aniline-assimilating bacterium Rhodococcus sp. AN-22 (2004), J. Biosci. Bioeng., 98, 71-76.
[Ahuatzi-Chacon 2004] Ahuatzi-Chacon, D.; Ordorica-Morales, G.; Ruiz-Ordaz, N.; Cristiani-Urbina, E.; Juarez-Ramirez, C.; Galindez-Mayer, J. Kinetic study of phenol hydroxylase and catechol 1,2-dioxygenase dioxygenase biosynthesis by Candida tropicalis cells grown on different phenolic substrates. (2004), World J. Microbiol. Biotechnol., 20, 695-702.
[Tsai 2007] Tsai, S.C.; Li, Y.K. Purification and characterization of a catechol 1,2-dioxygenase from a phenol degrading Candida albicans TL3 (2007), Arch. Microbiol., 187, 199-206.
[Saxena 2005] Saxena, P.; Thakur, I.S. Purification and characterization of catechol 1,2-dioxygenase of Pseudomonas fluorescens for degradation of 4-chlorobenzoic acid (2005), Indian J. Biotechnol., 4, 134-138.
[Cha 2006] Cha, C. Catechol 1,2-dioxygenase from Rhodococcus rhodochrous N75 capable of metabolizing alkyl-substituted catechols (2006), J. Microbiol. Biotechnol., 16, 778-785.
[Wang 2006] Wang, C.; You, S.; Wang, S. Purification and characterization of a novel catechol 1,2-dioxygenase from Pseudomonas aeruginosa with benzoic acid as a carbon source (2006), Proc. Biochem., 41, 1594-1601.
[Leveau 2005] Leveau, J.H.; Lindow, S.E. Utilization of the plant hormone indole-3-acetic acid for growth by Pseudomonas putida strain 1290 (2005), Appl. Environ. Microbiol., 71, 2365-2371.
[Sanakis 2003] Sanakis, Y.; Mamma, D.; Christakopoulos, P.; Stamatis, H. Catechol 1,2-dioxygenase from Pseudomonas putida in organic media - an electron paramagnetic resonance study (2003), Int. J. Biol. Macromol., 33, 101-106.
[Bouknight 1975] Bouknight, R.R.; Sadoff, H.L. Tryptophan catabolism in Bacillus megaterium (1975), J. Bacteriol., 121, 70-76.
[Camara 2007] Camara, B.; Bielecki, P.; Kaminski, F.; dos Santos, V.M.; Plumeier, I.; Nikodem, P.; Pieper, D.H. A gene cluster involved in degradation of substituted salicylates via ortho cleavage in Pseudomonas sp. strain MT1 encodes enzymes specifically adapted for transformation of 4-methylcatechol and 3-methylmuconate (2007), J. Bacteriol., 189, 1664-1674.
[Cao 2008] Cao, B.; Geng, A.; Loh, K.C. Induction of ortho- and meta-cleavage pathways in Pseudomonas in biodegradation of high benzoate concentration: MS identification of catabolic enzymes (2008), Appl. Microbiol. Biotechnol., 81, 99-107.
[Giedraityte 2009] Giedraityte, G.; Kalediene, L. Catechol 1,2-dioxygenase from alpha-naphthol degrading thermophilic Geobacillus sp. strain: Purification and properties (2009), Cent. Eur. J. Biol., 4, 68-73.
[Caglio 2009] Caglio, R.; Valetti, F.; Caposio, P.; Gribaudo, G.; Pessione, E.; Giunta, C. Fine-tuning of catalytic properties of catechol 1,2-dioxygenase by active site tailoring (2009), ChemBioChem, 10, 1015-1024.
[Di Nardo 2009] Di Nardo, G.; Roggero, C.; Campolongo, S.; Valetti, F.; Trotta, F.; Gilardi, G. Catalytic properties of catechol 1,2-dioxygenase from Acinetobacter radioresistens S13 immobilized on nanosponges (2009), Dalton Trans., 33, 6507-6512.
[Brivio 2009] Brivio, M.; Schlosrich, J.; Ahmad, M.; Tolond, C.; Bugg, T.D. Investigation of acid-base catalysis in the extradiol and intradiol catechol dioxygenase reactions using a broad specificity mutant enzyme and model chemistry (2009), Org. Biomol. Chem., 7, 1368-1373.
[Gou 2009] Gou, M.; Qu, Y.; Zhou, J.; Li, A.; Salah Uddin, M. Characterization of catechol 1,2-dioxygenase from cell extracts of Sphingomonas xenophaga QYY (2009), Sci. China, Ser. B, Chem. Life Sci. Earth Sci., 52, 615-620.
[Guzik 2009] Guzik, U.; Gren, I.; Wojcieszynska, D.; Labuzek, S. Isolation and characterization of a novel strain of stenotrophomonas maltophilia possessing various dioxygenases for monocyclic hydrocarbon degradation (2009), Braz. J. Microbiol., 40, 285-291.
[Micalella 2011] Micalella, C.; Martignon, S.; Bruno, S.; Pioselli, B.; Caglio, R.; Valetti, F.; Pessione, E.; Giunta, C.; Rizzi, M. X-ray crystallography, mass spectrometry and single crystal microspectrophotometry: A multidisciplinary characterization of catechol 1,2 dioxygenase (2011), Biochim. Biophys. Acta, 1814, 817-823.
[Matera 2010] Matera, I.; Ferraroni, M.; Kolomytseva, M.; Golovleva, L.; Scozzafava, A.; Briganti, F. Catechol 1,2-dioxygenase from the Gram-positive Rhodococcus opacus 1CP: Quantitative structure/activity relationship and the crystal structures of native enzyme and catechols adducts (2010), J. Struct. Biol., 170, 548-564.
[Guzik 2013a] Guzik, U.; Hupert-Kocurek, K.; Sitnik, M.; Wojcieszynska, D. High activity catechol 1,2-dioxygenase from Stenotrophomonas maltophilia strain KB2 as a useful tool in cis,cis-muconic acid production (2013), Antonie van Leeuwenhoek, 103, 1297-1307.
[Caglio 2013] Caglio, R.; Pessione, E.; Valetti, F.; Giunta, C.; Ghibaudi, E. An EPR, thermostability and pH-dependence study of wild-type and mutant forms of catechol 1,2-dioxygenase from Acinetobacter radioresistens S13 (2013), Biometals, 26, 75-84.
[Silva 2013] Silva, A.S.; Jacques, R.J.; Andreazza, R.; Bento, F.M.; Roesch, L.F.; Camargo, F.A. Properties of catechol 1,2-dioxygenase in the cell free extract and immobilized extract of Mycobacterium fortuitum (2013), Braz. J. Microbiol., 44, 291-297.
[Pandeeti 2011] Pandeeti, E.V.; Siddavattam, D. Purification and characterization of catechol 1,2-dioxygenase from Acinetobacter sp. DS002 and cloning, sequencing of partial catA gene (2011), Indian J. Microbiol., 51, 312-318.
[Guzik 2011] Guzik, U.; Gren, I.; Hupert-Kocurek, K.; Wojcieszynska, D. Catechol 1,2-dioxygenase from the new aromatic compounds - degrading Pseudomonas putida strain N6 (2011), Int. Biodeter. Biodegrad., 65, 504-512.
[Guzik 2013b] Guzik, U.; Hupert-Kocurek, K.; Sa?ek, K.; Wojcieszynska, D. Influence of metal ions on bioremediation activity of protocatechuate 3,4-dioxygenase from Stenotrophomonas maltophilia KB2 (2013), World J. Microbiol. Biotechnol., 29, 267-273.
[Wang 2017] Wang, Z.; Sun, Y.; Shi, Y.; Song, W.; Zhang, C. Cloning, expression and characterization of a mesophilic catechol 1,2-dioxygenase from Rhodococcus ruber OA1 (2017), Biotechnology, 16, 10-18 .
[Subbotina 2016] Subbotina, N.; Kolomytseva, M.; Baskunov, B.; Golovlev, L. Catechol 1,2-dioxygenase induced in Rhodococcus opacus strain 1CP cultured in the presence of 3-hydroxybenzoate (2016), Microbiology (Russian Federation), 85, 638-641 .
[Long 2016] Long, Y.; Yang, S.; Xie, Z.; Cheng, L. Cloning, expression, and characterization of catechol 1,2-dioxygenase from a phenol-degrading Candida tropicalis JH8 strain (2016), Prep. Biochem. Biotechnol., 46, 673-678 .
[Lin 2015] Lin, J.; Milase, R.N. Purification and characterization of catechol 1,2-dioxygenase from Acinetobacter sp. Y64 strain and Escherichia coli transformants (2015), Protein J., 34, 421-433 .
[Aravind 2021] Aravind, M.K.; Varalakshmi, P.; John, S.A.; Ashokkumar, B. Catechol 1,2-dioxygenase from Paracoccus sp. MKU1-A greener and cleaner bio-machinery for cis,cis-muconic acid production by recombinant Escherichia coli (2021), Front. Bioeng. Biotechnol., 9, 703399 .
[Rodriguez-Salazar 2020] Rodriguez-Salazar, J.; Almeida-Juarez, A.G.; Ornelas-Ocampo, K.; Millan-Lopez, S.; Raga-Carbajal, E.; Rodriguez-Mejia, J.L.; Muriel-Millan, L.F.; Godoy-Lozano, E.E.; Rivera-Gomez, N.; Rudino-Pinera, E.; Pardo-Lopez, L. Characterization of a novel functional trimeric catechol 1,2-dioxygenase from a Pseudomonas stutzeri isolated from the gulf of Mexico (2020), Front. Microbiol., 11, 1100 .
[Ngoc Thi 2020] Ngoc Thi, T.V.; Hoang Sinh, D.D.; Ha Thanh, L.T.; Huy, N.D.; Tue, N.H.; Shintani, M.; Kimbara, K.; Loc, N.H. Cloning, expression and characterization of catechol 1,2-dioxygenase from Burkholderia cepacia (2020), J. Gen. Appl. Microbiol., 66, 188-194 .
[Han 2020] Han, L.; Chen, S.; Zhou, J. Expression and cloning of catA encoding a catechol 1,2-dioxygenase from the 2,4-D-degrading strain Cupriavidus campinensis BJ71 (2020), Prep. Biochem. Biotechnol., 50, 486-493 .